Caption: Synthesis of ascarosides. The synthetic pathway designed for protected ascarylose 8, ascr#3 (1), oscr#10 (2) are illustrated. Detailed synthesis methods are described in the supplementary methods.
Paper: Necator americanus Ancylostoma Secreted Protein-2 (Na-ASP-2) Binds an Ascaroside (ascr#3) in Its Fatty Acid Binding Site. Ola El Atab, et al. Front Chem. 2020;8:608296. PMC7773830, F2
Pathway figure: Synthesis of ascarosides
